Spa17 (MGI:MGI:1333778)
GO-CAM causal activity model. Organism: Mus musculus.

Annotated activities:
- Spa17 acts causally upstream of or within binding of sperm to zona pellucida [author statement supported by traceable reference: PMID 18689890]
Other statements:
- Spa17 (located in cilium (part of olfactory epithelium; part of ciliated olfactory receptor neuron)) [direct assay: PMID 17971504]
- Spa17 (located in cilium (part of respiratory tract epithelial cell; part of respiratory tract epithelium)) [direct assay: PMID 17971504]
- Spa17 (located in cytoplasm (part of fibroblast)) [direct assay: PMID 11415432]
- Spa17 (located in cytoplasm (part of spermatid)) [direct assay: PMID 7578682]
- Spa17 (located in cytoplasm (part of spermatocyte)) [direct assay: PMID 7578682]
- Spa17 (located in external side of plasma membrane (part of sperm)) [direct assay: PMID 7578682]
- Spa17 (located in sperm fibrous sheath (part of sperm)) [direct assay: PMID 15257753]
- Spa17 (located in sperm principal piece (part of sperm)) [direct assay: PMID 7578682]